Reaction: H2O + 4-Hydroxycinnamyl alcohol 4-D-glucoside <-> D-Glucose + 4-Coumaryl alcohol (SABIO-RK)

Arabidopsis thaliana: beta-glucosidase (EC 3.2.1.21), BGLU45 (O80689). Source: Arabidopsis thaliana beta-Glucosidases BGLU45 and BGLU46 hydrolyse monolignol glucosides (PMID 16814332).
  H2O + 4-Hydroxycinnamyl alcohol 4-D-glucoside => 4-Coumaryl alcohol + D-Glucose; tissue shoot
  values for wildtype BGLU46, pH 5.5, 30.0 °C: Km(4-Hydroxycinnamyl alcohol 4-D-glucoside) 0.0022 M
Arabidopsis thaliana: beta-glucosidase (EC 3.2.1.21), BGLU46 (O80690). Source: Arabidopsis thaliana beta-Glucosidases BGLU45 and BGLU46 hydrolyse monolignol glucosides (PMID 16814332).
  H2O + 4-Hydroxycinnamyl alcohol 4-D-glucoside => D-Glucose + 4-Coumaryl alcohol; tissue shoot; recombinant; pH 5.5, 30 °C; specific enz. activity 0.0002329 katal g^-1, concentration(4-Hydroxycinnamyl alcohol 4-D-glucoside) 0 to 0.01 M, Km(4-Hydroxycinnamyl alcohol 4-D-glucoside) 0.0022 M